ABCA7 (Phospholipid-transporting ATPase ABCA7, Q8IZY2), Homo sapiens
============================================================

Lipid metabolism enzyme curated in SwissLipids (SLP:000000346). Curated reactions: 2.

- ATP + 1,2-diacyl-sn-glycero-3-phosphocholine + H2O => H+ + phosphate + 1,2-diacyl-sn-glycero-3-phosphocholine + ADP [RHEA:38584]
- H2O + ATP + 1,2-diacyl-sn-glycero-3-phospho-L-serine => ADP + 1,2-diacyl-sn-glycero-3-phospho-L-serine + H+ + phosphate [RHEA:38568]